The two possible pathways by which MUC1 regulates MRP1 gene expression in PC cells
MUC1 induces drug resistance in pancreatic cancer cells via upregulation of multidrug resistance genes. S Nath, et al. Oncogenesis. 2013 Jun;2(6):e51. PMC3740301, F7

Schematic illustration of the two possible pathways by which MUC1 regulates MRP1 gene expression in PC cells. In human PC cell lines, Capan-1 and BxPC3 MUC1, MUC1-induced ABCC1 gene expression is dependent on PI3K/Akt pathway. The CT of MUC1 stimulates the PI3K/Akt pathway, which in turn increases MUC1 expression (left panel). In murine PC cell line, KCM, MUC1-induced MRP1 expression is independent of the PI3K/Akt pathway (right panel). The CT of MUC1 translocates to the nucleus and binds to the promoter of ABCC1/Abcc1 gene, possibly acting as a part of the transcriptional complex that drives the expression of this gene (left and right panels).

Text mining of the figure suggests these Homo sapiens genes: PIK3CG, PIK3CB, PIK3R4, AKT3, AKT1, PIK3CD, PIK3R3, PIK3CA, PIK3R6, PIK3R5, TF, AKT2
